benzoate O-methyltransferase
KEGG ortholog K21482
Symbol: BAMT
EC: 2.1.1.273

## Functional classification
* KEGG Orthology (KO) > Not Included in Pathway or Brite > Unclassified: metabolism > Enzymes with EC numbers
* Enzymes > 2. Transferases > 2.1  Transferring one-carbon groups > 2.1.1  Methyltransferases > 2.1.1.273  benzoate O-methyltransferase

## Genes in model organisms
* Oryza sativa japonica (Japanese rice): 9267163, 9272356

## References
* Dudareva N et al. Developmental regulation of methyl benzoate biosynthesis and emission in snapdragon flowers. Plant Cell 12:949-61 (2000) doi:10.1105/tpc.12.6.949
* Kollner TG et al. Herbivore-induced SABATH methyltransferases of maize that methylate anthranilic acid using s-adenosyl-L-methionine. Plant Physiol 153:1795-807 (2010) doi:10.1104/pp.110.158360
